Automatic matches of the figure's words to Homo sapiens gene names (unchecked): OSM, OSMR, LIFR

Caption: The schematic diagram regarding key parts of this study. During the TSDO process, neutrophils undergo phenotypic conversion to the Jun-Neu phenotype in response to mechanical force and secrete OSM through the PI3K-Akt signaling pathway. OSM subsequently promotes osteogenic differentiation by binding to OSMR or LIFR receptors expressed on SuSCs
Paper: Mechanical force-induced oncostatin M secretion by Jun-positive neutrophils promotes craniofacial bone regeneration for midface hypoplasia treatment. Zhixuan Sun, et al. Stem Cell Res Ther. 2025;16(NA). PMC12211004, F7
Pathway figure: Schematic diagram regarding key parts of this study
